Pathway figure: Signaling pathway visualization based on changed protein and transcript expression of SYN1, SYN2, SYN3, SNAP25, STX1A, RAB3A, and STMN1 in recurrent samples
Paper: Multiomics profiling of paired primary and recurrent glioblastoma patient tissues. Lennard J M Dekker, et al. Neurooncol Adv. 2020 Jan-Dec;2(1):vdaa083. PMC7415260, F4
Candidate Homo sapiens genes, from OCR of the figure and alias matching: SYN1, SYN2, SYN3, SNAP25, SNAR-E, STX1A, VAMP2, ADAP1, STMN1
Candidate Mus musculus genes, from OCR of the figure and alias matching: da, Syn1, Syn2, Syn3, Snap25, Stx1a, Vamp2, Adap1, st, Stmn1, Aap

Caption: Signaling pathway visualization based on changed protein and transcript expression of SYN1, SYN2, SYN3, SNAP25, STX1A, RAB3A, and STMN1 in recurrent samples. (A) Expression of synapsin (SYN1, 2, and 3), RAB3A, and the SNARE complex (SNAP 25, STX1A, and VAMP2) in the neurotransmitter release cycle/synaptogenesis signaling. Four therapeutic drugs are available for targeting the SNARE complex. (B) Expression of STMN1 in ERBB4 signaling. All expressions are shown as fold changes for 8 patients in transcriptomics (left side of the box) and proteomics (right side of the box).
